A compound

Properties
- Formula: C11H14ClN5. HCl
- Exact mass: 287.0705
- Mol weight: 288.17

This compound is Cycloguanil hydrochloride.
KEGG compound C15270
Also called: 1-(4-Chlorophenyl)-1,6-dihydro-6,6-dimethyl-1,3,5-triazine-2,4-diamine monohydrochloride

Cross-references
- CAS: 152-53-4
- PubChem: 17396267
- ChEBI: 79772
- NIKKAJI: J1.416.088D
